A KEGG ortholog group

Reactions catalysed:
  Naphthyl-2-oxomethyl-succinyl-CoA + CoA <=> 2-Naphthoyl-CoA + Succinyl-CoA (R06908)

Pathways:
  Naphthalene degradation (map00626)
  Microbial metabolism in diverse environments (map01120)
  Degradation of aromatic compounds (map01220)

Name of this ortholog: naphthyl-2-oxomethyl-succinyl-CoA thiolase subunit
KEGG ortholog K15575
Symbol: bnsB
EC: 2.3.1.-

Cross-references:
  GO: 0034848

References:
  Selesi D et al. Combined genomic and proteomic approaches identify gene clusters involved in anaerobic 2-methylnaphthalene degradation in the sulfate-reducing enrichment culture N47. J Bacteriol 192:295-306 (2010) doi:10.1128/JB.00874-09
